Organism: Homo sapiens
Source: DisGeNet, disease

Members (2):
CYP24A1, SLC34A1

Category: Hypercalcemia, infantile, 2